Causal activity model. Organism: Saccharomyces cerevisiae S288C.

1. acetyl-CoA carboxylase activity, enabled by ACC1 [automatically integrated combinatorial: GO_REF:0000123]
   hydrogencarbonate + ATP(4-) + acetyl-CoA(4-) => hydron + hydrogenphosphate + ADP(3-) + malonyl-CoA(5-) [GO_REF:0000123]
   occurs in: cytosol [GO_REF:0000123]
   part of: fatty acid biosynthetic process [GO_REF:0000123]
   provides input for step 4 (FAS1 [acyl-carrier-protein] S-malonyltransferase activity) [automatically integrated combinatorial: GO_REF:0000123]; step 3 (MCT1 [acyl-carrier-protein] S-malonyltransferase activity) [automatically integrated combinatorial: GO_REF:0000123]
2. acetyl-CoA carboxylase activity, enabled by HFA1 [automatically integrated combinatorial: GO_REF:0000123]
   ATP(4-) + acetyl-CoA(4-) + hydrogencarbonate => malonyl-CoA(5-) + hydrogenphosphate + hydron + ADP(3-) [GO_REF:0000123]
   occurs in: cytosol [GO_REF:0000123]
   part of: fatty acid biosynthetic process [GO_REF:0000123]
   provides input for step 4 (FAS1 [acyl-carrier-protein] S-malonyltransferase activity) [automatically integrated combinatorial: GO_REF:0000123]; step 3 (MCT1 [acyl-carrier-protein] S-malonyltransferase activity) [automatically integrated combinatorial: GO_REF:0000123]
3. [acyl-carrier-protein] S-malonyltransferase activity, enabled by MCT1 [automatically integrated combinatorial: GO_REF:0000123]
   holo-[acyl-carrier protein] + malonyl-CoA(5-) => O-(S-malonylpantetheine-4'-phosphoryl)serine(2-) residue + coenzyme A(4-) [GO_REF:0000123]
   occurs in: cytosol [GO_REF:0000123]
   part of: fatty acid biosynthetic process [GO_REF:0000123]
   provides input for step 7 (CEM1 3-oxoacyl-[acyl-carrier-protein] synthase activity) [automatically integrated combinatorial: GO_REF:0000123]; step 6 (FAS2 3-oxoacyl-[acyl-carrier-protein] synthase activity) [automatically integrated combinatorial: GO_REF:0000123]
4. [acyl-carrier-protein] S-malonyltransferase activity, enabled by FAS1 [automatically integrated combinatorial: GO_REF:0000123]
   holo-[acyl-carrier protein] + malonyl-CoA(5-) => O-(S-malonylpantetheine-4'-phosphoryl)serine(2-) residue + coenzyme A(4-) [GO_REF:0000123]
   occurs in: cytosol [GO_REF:0000123]
   part of: fatty acid biosynthetic process [GO_REF:0000123]
   provides input for step 7 (CEM1 3-oxoacyl-[acyl-carrier-protein] synthase activity) [automatically integrated combinatorial: GO_REF:0000123]; step 6 (FAS2 3-oxoacyl-[acyl-carrier-protein] synthase activity) [automatically integrated combinatorial: GO_REF:0000123]
5. activity of FAS1 [automatically integrated combinatorial: GO_REF:0000123]
   holo-[acyl-carrier protein] + acetyl-CoA(4-) => acetyl-[acyl-carrier protein] + coenzyme A(4-) [GO_REF:0000123]
   occurs in: cytosol [GO_REF:0000123]
   part of: fatty acid biosynthetic process [GO_REF:0000123]
   provides input for step 7 (CEM1 3-oxoacyl-[acyl-carrier-protein] synthase activity) [automatically integrated combinatorial: GO_REF:0000123]; step 6 (FAS2 3-oxoacyl-[acyl-carrier-protein] synthase activity) [automatically integrated combinatorial: GO_REF:0000123]
6. 3-oxoacyl-[acyl-carrier-protein] synthase activity, enabled by FAS2 [automatically integrated combinatorial: GO_REF:0000123]
   acetyl-[acyl-carrier protein] + O-(S-malonylpantetheine-4'-phosphoryl)serine(2-) residue + hydron => holo-[acyl-carrier protein] + carbon dioxide [GO_REF:0000123]
   occurs in: cytosol [GO_REF:0000123]
   part of: fatty acid biosynthetic process [GO_REF:0000123]
   provides input for step 9 (FAS2 3-oxoacyl-[acyl-carrier-protein] reductase (NADPH) activity) [automatically integrated combinatorial: GO_REF:0000123]; step 8 (OAR1 3-oxoacyl-[acyl-carrier-protein] reductase (NADPH) activity) [automatically integrated combinatorial: GO_REF:0000123]
7. 3-oxoacyl-[acyl-carrier-protein] synthase activity, enabled by CEM1 [automatically integrated combinatorial: GO_REF:0000123]
   acetyl-[acyl-carrier protein] + O-(S-malonylpantetheine-4'-phosphoryl)serine(2-) residue + hydron => holo-[acyl-carrier protein] + carbon dioxide [GO_REF:0000123]
   occurs in: cytosol [GO_REF:0000123]
   part of: fatty acid biosynthetic process [GO_REF:0000123]
   provides input for step 9 (FAS2 3-oxoacyl-[acyl-carrier-protein] reductase (NADPH) activity) [automatically integrated combinatorial: GO_REF:0000123]; step 8 (OAR1 3-oxoacyl-[acyl-carrier-protein] reductase (NADPH) activity) [automatically integrated combinatorial: GO_REF:0000123]
8. 3-oxoacyl-[acyl-carrier-protein] reductase (NADPH) activity, enabled by OAR1 [automatically integrated combinatorial: GO_REF:0000123]
   acetyl-[acyl-carrier protein] + NADPH(4-) + hydron => O-[S-(3R)-hydroxybutanoylpantetheine-4'-phosphoryl]serine(1-) residue + NADP(3-) [GO_REF:0000123]
   occurs in: cytosol [GO_REF:0000123]
   part of: fatty acid biosynthetic process [GO_REF:0000123]
   provides input for step 10 (FAS1 activity) [automatically integrated combinatorial: GO_REF:0000123]
9. 3-oxoacyl-[acyl-carrier-protein] reductase (NADPH) activity, enabled by FAS2 [automatically integrated combinatorial: GO_REF:0000123]
   acetyl-[acyl-carrier protein] + hydron + NADPH(4-) => O-[S-(3R)-hydroxybutanoylpantetheine-4'-phosphoryl]serine(1-) residue + NADP(3-) [GO_REF:0000123]
   occurs in: cytosol [GO_REF:0000123]
   part of: fatty acid biosynthetic process [GO_REF:0000123]
   provides input for step 10 (FAS1 activity) [automatically integrated combinatorial: GO_REF:0000123]
10. activity of FAS1 [automatically integrated combinatorial: GO_REF:0000123]
   O-[S-(3R)-hydroxybutanoylpantetheine-4'-phosphoryl]serine(1-) residue => water + trans-but-2-enoyl-[acp] [GO_REF:0000123]
   occurs in: cytosol [GO_REF:0000123]
   part of: fatty acid biosynthetic process [GO_REF:0000123]
   provides input for step 11 (FAS1 activity) [automatically integrated combinatorial: GO_REF:0000123]
11. activity of FAS1 [automatically integrated combinatorial: GO_REF:0000123]
   hydron + NADPH(4-) + trans-but-2-enoyl-[acp] => Butyryl-[acp] + NADP(3-) [GO_REF:0000123]
   occurs in: cytosol [GO_REF:0000123]
   part of: fatty acid biosynthetic process [GO_REF:0000123]

Gene products: ACC1, CEM1, FAS1, FAS2, HFA1, MCT1, OAR1

Model: fatty acid biosynthesis, initial steps